MNXR178495: RXN0-6489.c

Reaction: (R)-carnitine (MNXM1105737) + CPLX0-7666 (MNXM507134) = CPLX0-8062 (MNXM507186)
Not balanced or not checked.

The same reaction in each source database:
- ModelSEED rxn28757 (RXN0-6489.c): Carnitine + CPLX0-7666 = CPLX0-8062
